MNXR196071: S-adenosyl-L-methionine:1,7-dimethylxanthine N3-methyltransferase

Reaction: S-adenosyl-L-homocysteine (MNXM1102167) + H(+) (MNXM1) + caffeine (MNXM680) = S-adenosyl-L-methionine (MNXM1363767) + 1,7-dimethylxanthine (MNXM758)
Mass and charge balanced.
EC numbers: 2.1.1.160 (caffeine synthase)

The same reaction in each source database:
- KEGG R07921 (S-adenosyl-L-methionine:1,7-dimethylxanthine N3-methyltransferase): S-Adenosyl-L-methionine + 1,7-Dimethylxanthine <=> S-Adenosyl-L-homocysteine + Caffeine
- MetaCyc RXN-7601: S-adenosyl-L-methionine + paraxanthine => H+ + caffeine + S-adenosyl-L-homocysteine
- Rhea 10280: 1,7-dimethylxanthine + S-adenosyl-L-methionine = caffeine + S-adenosyl-L-homocysteine + H(+)
- ModelSEED rxn07711 (S-adenosyl-L-methionine:1,7-dimethylxanthine N3-methyltransferase; 3N-methyltransferase; CCS1; DXMT; R07921; S-adenosyl-L-methionine:3,7-dimethylxanthine 1-N-methyltransferase; S-adenosyl-L-methionine:3,7-dimethylxanthine N1-methyltransferase; caffeine synthase; dimethylxanthine methyltransferase): S-Adenosyl-L-methionine + Paraxanthine = S-Adenosyl-homocysteine + H+ + Caffeine
